Foxq1 (MGI:MGI:1298228)
GO-CAM causal activity model. Organism: Mus musculus.

Annotated activities:
- Foxq1 acts causally upstream of or within hair follicle morphogenesis [PMID 11309849]